CTP biosynthesis via salvage pathway in Yersinia pseudotuberculosis serotype O:1b (strain IP 31758)

Class: Pyrimidine metabolism

Sub-pathway: CTP from cytidine
Step 1 of 3: Uridine kinase, gene udk (YpsIP31758_2453), UniProt A7FJJ4, EC 2.7.1.48
  uridine + ATP = UMP + ADP + H(+) [RHEA:16825]
  cytidine + ATP = CMP + ADP + H(+) [RHEA:24674]
  Location: Cytoplasm
  Evidence for the pathway: by sequence model
